MNXR138004: Acyl-CoA: diacylglycerol acyltransferase (18:0)

Reaction: octadecanoyl-CoA (MNXM1104352) + 1,2-Diacyl-sn-glycerol (1,2-di-(11Z)-octadecenoyl, 18:1(11Z)/18:1(11Z)) (MNXM145577) = CoA (MNXM727276) + Triacylglycerol (18:1(11Z)/18:1(11Z)/18:0) (MNXM728140)
Not balanced or not checked.
Compounds:
- octadecanoyl-CoA (MNXM1104352; chebi:57394), C39H66N7O17P3S, charge -4, SMILES CCCCCCCCCCCCCCCCCC(=O)SCCNC(=O)CCNC(=O)[C@H](O)C(C)(C)COP(=O)([O-])OP(=O)([O-])OC[C@H]1O[C@@H](N2C=NC3=C2N=CN=C3N)[C@H](O)[C@@H]1OP(=O)([O-])[O-]
- 1,2-Diacyl-sn-glycerol (1,2-di-(11Z)-octadecenoyl, 18:1(11Z)/18:1(11Z)) (MNXM145577; biggM:12dgr18111Z18111Z)
- CoA (MNXM727276; chebi:57287), C21H32N7O16P3S, charge -4, SMILES CC(C)(COP(=O)([O-])OP(=O)([O-])OC[C@H]1O[C@@H](N2C=NC3=C2N=CN=C3N)[C@H](O)[C@@H]1OP(=O)([O-])[O-])[C@@H](O)C(=O)NCCC(=O)NCCS
- Triacylglycerol (18:1(11Z)/18:1(11Z)/18:0) (MNXM728140; biggM:tag18111Z18111Z180)

The same reaction in each source database:
- BiGG ACOADAGAT18111Z18111Z180 (Acyl-CoA: diacylglycerol acyltransferase (18:0)): Coenzyme A + Triacylglycerol (18:1(11Z)/18:1(11Z)/18:0) = 1,2-Diacyl-sn-glycerol (1,2-di-(11Z)-octadecenoyl, 18:1(11Z)/18:1(11Z)) + Octadecanoyl-coa
